Organism: Mammalia
Source: CORUM
Cell line: NIH3T3 cells
Purification: anti tag coimmunoprecipitation
Reference: PMID 17124247

Subunits (3):
- PID1: PTB-containing, cubilin and LRP1-interacting protein
- Lrp1: Prolow-density lipoprotein receptor-related protein 1
- Cubn: Cubilin

Complex: Cubn-Lrp1-PID1 complex
